Organism: Gluconacetobacter diazotrophicus PAl 5
Source: RegPrecise 3
Regulator type: Transcription factor
Regulation mode: activator
Size: 30 genes in 5 operons
Method: comparative genomics reconstruction; positions are relative to the first gene's start codon

Regulated operons:
Operon nifB-fdxN-PF01816-nifZ-nifT-sir2
  Site: TGTCGGACATGAGACA at -120 (score 4.8)
  nifB (Gdia_1576): Nitrogenase FeMo-cofactor synthesis FeS core scaffold and assembly protein NifB
  fdxN (Gdia_1575): 4Fe-4S ferredoxin, nitrogenase-associated
  PF01816 (Gdia_1574): Leucine-rich FeS4 cluster domain protein
  nifZ (Gdia_1573): Nitrogen fixation protein NifZ
  nifT (Gdia_1572): Nitrogen fixation protein nifT
  sir2 (Gdia_1571): Conserved hypothetical protein
Operon iscN-nifU-nifS-nifV-nifW
  Sites: CGTCGGGAATCCGACA at -132 (score 5.1); CGTTGCAAATCGGACA at -115 (score 4.2)
  iscN (Gdia_1560): Fe-S cofactor nitrogenase synthesis protein IscN
  nifU (Gdia_1559): Iron-sulfur cluster assembly scaffold protein NifU
  nifS (Gdia_1558): Cysteine desulfurase (EC 2.8.1.7), NifS subfamily
  nifV (Gdia_1557): Homocitrate synthase (EC 2.3.3.14)
  nifW (Gdia_1556): Nitrogenase-stabilizing/protective protein nifW
Operon nifH-nifD-nifK-nifE-nifN-nifX-PF03270-PF05082-fdxB-nifQ
  Site: TGTCAGGCTTCGCACA at -156 (score 4)
  nifH (Gdia_1570): Nitrogenase (molybdenum-iron) reductase and maturation protein NifH
  nifD (Gdia_1569): Nitrogenase (molybdenum-iron) alpha chain (EC 1.18.6.1)
  nifK (Gdia_1568): Nitrogenase (molybdenum-iron) beta chain (EC 1.18.6.1)
  nifE (Gdia_1567): Nitrogenase FeMo-cofactor scaffold and assembly protein NifE
  nifN (Gdia_1566): Nitrogenase FeMo-cofactor scaffold and assembly protein NifN
  nifX (Gdia_1565): Nitrogenase FeMo-cofactor carrier protein NifX
  PF03270 (Gdia_1564): Conserved hypothetical protein, probably related to nitrogen fixation protein
  PF05082 (Gdia_1563): Conserved hypothetical protein, probably related to nitrogen fixation protein
  fdxB (Gdia_1562): Nitrogenase specific ferredoxin III protein FdxB
  nifQ (Gdia_1561): Nitrogenase FeMo-cofactor synthesis molybdenum delivery protein NifQ
Operon modA-modB-modC-rpoN
  Site: TGTCGCCAAGCGGCCC at -125 (score 3.7)
  modA (Gdia_1579): Molybdate ABC transporter,substrate-binding protein
  modB (Gdia_1580): Molybdate ABC transporter, permease protein
  modC (Gdia_1581): Molybdate ABC transporter, ATP-binding protein
  rpoN (Gdia_1582): RNA polymerase sigma-54 factor RpoN
Operon fixB-fixA-fixC-fixX-modD
  Site: TGTCGGAGTTGACACA at -181 (score 4.6)
  fixB (Gdia_1555): Electron transfer flavoprotein, beta subunit
  fixA (Gdia_1554): Electron transfer flavoprotein, alpha subunit
  fixC (Gdia_1553): Electron-transferring-flavoprotein dehydrogenase
  fixX (Gdia_1552): Ferredoxin-like protein, FixX
  modD (Gdia_1551): Molybdenum transport system protein ModD

Regulon: NifA regulon
Biological process: Nitrogen fixation
Regulator family: Fis
Regulator locus tag: Gdia_1577
Regulog: NifA - Rhodospirillales
